Pathway: methanogenesis from dimethylamine
Organism: Methanosarcina thermophila

Class: One-carbon metabolism

Member: Dimethylamine corrinoid protein, gene mtbC, UniProt Q9YGA3
  Function: Acts as a methyl group carrier between MtbB and MtbA.
